Organism: Homo sapiens
Source: DisGeNet, disease

Members (40):
AGT, AQP5, BMP4, CFTR, EDN1, EDNRA, EDNRB, ELN, FGF18, FGF2, FOXA2, GATA4, GATA6, GJA1, HOXA5, HOXB3, ICAM1, IGF1, IGF2, IL6, KCNA2, KCNB1, KCNMA1, LRP2, NKX2-1, NOS3, NPPA, NR2F2, SFTPB, SFTPC, SLIT3, STRA6, TGFB1, THRA, THRB, TNF, UCHL1, VCAM1, WT1, ZFPM2

Category: Diaphragmatic Hernia